EC 3.5.1.23: ceramidase (BRENDA) (part 4 of 10)
Reaction: a ceramide + H2O = a carboxylate + sphingosine
Source tissue in Homo sapiens: skin (fibroblasts) [Levade 1995]; urine [Bernardo 1995]; platelet [Romiti 2000]; kidney [Hwang 2005, Houben 2006]; liver [Galadari 2006, Houben 2006, Ferraz 2016]; HeLa cell [Xu 2006, Elojeimy 2006, Sun 2009]; tissue expression analysis [Xu 2006]; placenta (high expression level of CER2) [Xu 2006]; 5637 cell (bladder cancer cell line) [Elojeimy 2006]; DU-145 cell (prostate cancer cell line) [Elojeimy 2006]; SCC14A cell (head and neck cancer cell line) [Elojeimy 2006]; alveolar macrophage (high levels of acid ceramidase) [Monick 2004]; quantitation of acid ceramidase mRNA, overview, little ceramidase protein or activity, or sphingosine, in monocytes [Monick 2004]; brain [Houben 2006, Coant 2019, Doan 2017]; epidermis (differentiation-associated expression of ceramidase isoforms in cultured keratinocytes and epidermis, distribution of acid and alkaline isozymes, overview) [Houben 2006]; foreskin (of newborn) [Houben 2006]; heart [Houben 2006, Claus 2009, Coant 2019]; keratinocyte (differentiation-associated expression of ceramidase isoforms in cultured keratinocytes and epidermis) [Houben 2006]; lung [Houben 2006, Coant 2019, Ferraz 2016]; isozyme tissue distribution, alkaline isozyme 1 is active for epidermis, small intestine, and thymus, all other isozymes are abundant, overview [Houben 2006]; small intestine [Houben 2006]; stratum corneum [Houben 2006]; thymus [Houben 2006]; ileostomal fluid [Duan 2007b, Ohlsson 2007]; pituitary gland [Park 2006]; skin fibroblast [Park 2006]; intestine (neutral ceramidase is expressed in the intestine and released in the intestinal lumen) [Ohlsson 2007]; DU-145 cell (acid ceramidase is closely associated with malignant progression in human prostate cancer tissues. Acid ceramidase upregulation generates tumor cells that are resistant to normal homeostatic control mechanisms, have an increased number of metastatic characteristics and exhibit resistance to chemotherapy) [Saad 2007]; PPC-1 cell (acid ceramidase is closely associated with malignant progression in human prostate cancer tissues. Acid ceramidase upregulation generates tumor cells that are resistant to normal homeostatic control mechanisms, have an increased number of metastatic characteristics and exhibit resistance to chemotherapy) [Saad 2007]; keratinocyte (Ca2+ markedly upregulates the human acid ceramidase. Its upregulation mediates the Ca2+-induced growth arrest and differentiation of human epidermal keratinocytes by sphingosine and sphingosine phosphate) [Sun 2008]
Source tissue in Homo sapiens: keratinocyte (Ca2+ markedly upregulates the human alkaline ceramidase 1. Its upregulation mediates the Ca2+-induced growth arrest and differentiation of human epidermal keratinocytes by sphingosine and sphingosine phosphate) [Sun 2008]; skin [Mao 2008]; NCI-H295R cell (human adrenocortical cell) [Lucki 2009]; MCF-7 cell [Sun 2009, Jenkins 2011, Bai 2018]; PPC-1 cell [Mahdy 2009, Beckham 2012, Cheng 2013]; cardiomyocyte [Claus 2009]; myocardium [Claus 2009]; prostate cancer cell (acid ceramidase upregulation in prostate cancer) [Liu 2009]; cumulus cell [Eliyahu 2010]; follicular fluid [Eliyahu 2010]; oocyte (acid ceramidase is an essential component of the in vivo oocyte and embryo environment, it is expressed in the cortex and membrane at all stages of human oocyte maturation, expression analysis, overview) [Eliyahu 2010]; erythrocyte (express only alkaline ceramidases) [Xu 2010]; K-562 cell (alkaline ceramidase activity and the generation of sphingosine and sphingosine-1-phosphate are increased during erythroid differentiation in K562 erythroleukemic cells, e.g. induced by chemotherapeutic agent cytosine arabinoside, Ara-C) [Xu 2010]; HSC-1 cell (skin squamous cell carcinoma cells, express very low levels of ACER3) [Mao 2010]; coronary artery smooth muscle cell [O’Neill 2011]; HEK-293 cell [O’Neill 2011]; cerebellum (alkaline ceramidase) [Canals 2011]; fibroblast (alkaline ceramidase) [Canals 2011]; heart (high expression of neutral ceramidase) [Canals 2011]; intestine (neutral ceramidase) [Canals 2011]; keratinocyte [Canals 2011, Coant 2019]; kidney (high expression of neutral ceramidase) [Canals 2011]; leukocyte (alkaline ceramidase) [Canals 2011]; liver (high expression of neutral ceramidase) [Canals 2011]; placenta (alkaline ceramidase) [Canals 2011]; skin (alkaline ceramidase) [Canals 2011]; urine (acid ceramidase) [Canals 2011]; DU-145 cell [Beckham 2012, Cheng 2013, Beckham 2013]; DuPro cell [Beckham 2012]; PC-3 cell [Beckham 2012, Morad 2013]; prostate gland [Beckham 2012]; FD-1 cell [Jenkins 2011]; NPD-1 cell [Jenkins 2011]; SKOV-3 cell [Draper 2011]; adrenal cortex [Lucki 2012a]; adrenocortical carcinoma cell line [Lucki 2012a, Lucki 2012b]; NCI-H295R cell [Lucki 2012a]; colon adenocarcinoma cell [Pizzirani 2015]; SW-403 cell [Pizzirani 2015, Realini 2013]; LoVo cell [Morad 2013]; MDA-MB-231 cell [Morad 2013, Bhabak 2013a]; MDA-MB-468 cell [Morad 2013]; PANC-1 cell [Morad 2013]; brain (high expression level of neutral ceramidase) [Ito 2014]
Source tissue in Homo sapiens: heart (high expression level of neutral ceramidase) [Ito 2014]; kidney (high expression level of neutral ceramidase) [Ito 2014]; liver (high expression level of neutral ceramidase) [Ito 2014]; neutral ceramidase is ubiquitously expressed in various mammalian tissues [Ito 2014]; pancreas (high expression level of neutral ceramidase) [Ito 2014]; skeletal muscle (high expression level of neutral ceramidase) [Ito 2014]; small intestine (high expression level of neutral ceramidase) [Ito 2014]; commercial preparation [Bhabak 2012a]; commercial preparation (recombinant enzyme) [Bhabak 2012b, Bhabak 2013b]; breast cancer cell [Bhabak 2013a]; the nCDase subtype is a ubiquitously expressed enzyme [Bhabak 2013b]; 22Rv1 cell [Cheng 2013]; prostate cancer cell line [Cheng 2013]; WPMY-1 cell [Cheng 2013]; PC-3 cell (high enzyme level, increased expression of acid ceramidase in highly metastatic clones derived from PC-3 prostate cancer cells. The highly aggressive and metastatic PC-3/Mc cells display levels of acid ceramidase activity that are 2.5 to 4times higher than those of PC-3/S cells) [Camacho 2013]; prostate cancer cell (high enzyme level) [Camacho 2013]; NCI-H295R cell (the enzyme is localized in the nuclei of H295R adrenocortical cells) [Lucki 2012b]; fibroblast [Alves 2013, Ferraz 2016]; commercial preparation (enzyme expression vector, recombinant enzyme) [Beckham 2013]; prostate [Beckham 2013]; colorectal cancer cell [Realini 2013, Coant 2019]; head and neck carcinoma cell [Realini 2013]; LNCaP cell [Realini 2013]; melanoma cell [Realini 2013]; acid ceramidase is abnormally expressed in various types of human cancer (e.g., prostate, head and neck, and colon) and serum enzyme levels are elevated in melanoma patients relative to control subjects [Realini 2013]; prostate cancer cell [Realini 2013]; colon (high expression) [Coant 2019]; kidney (high expression) [Coant 2019]; liver (high expression) [Coant 2019]; neuroblastoma cell [Coant 2019]; SH-SY5Y cell [Coant 2019]; small intestine (high expression) [Coant 2019]; epithelial cell [Azuma 2018, Baduva 2019]; gingiva (a significantly lower level of acid ceramidase expression was detected in gingival tissues from periodontal patients compared to those from healthy subjects) [Azuma 2018]; no significant fluctuation is detected for neutral or alkaline ceramidases in either gingival samples or cell cultures [Azuma 2018]; OBA-9 cell (immortalized gingival epithelial cell line) [Azuma 2018]
Source tissue in Homo sapiens: acute myeloid leukemia cell [Bai 2018]; breast adenocarcinoma cell [Bai 2018]; carcinoma cell [Bai 2018]; HL-60 cell [Bai 2018]; Chang cell (a conjunctiva epithelial cell line) [Baduva 2019]; JURKAT cell [Baduva 2019]; T-lymphocyte [Baduva 2019]; bone marrow [Ferraz 2016]; spleen [Ferraz 2016]; A-375 cell [Ordonez 2019]; colorectal cancer cell (neutral ceramidase is highly expressed in colorectal tissues) [Sakamoto 2018]; HCT-116 cell [Sakamoto 2018]; myeloid leukemia cell [Tan 2019]; 501mel cell [Leclerc 2019]; melanoma cell (human melanoma biopsies reveal heterogeneous staining of ASAH1 and low ASAH1 expression at the melanoma invasive front. ASAH1 is highly expressed and active in about 60% of melanoma cells, and its expression correlates with that of MITF) [Leclerc 2019]; glioblastoma cell [Doan 2017]; glioblastoma multiforme cancer stem cell [Doan 2017]; SJGBM2 cell (SJGBM2-10y cell medium, which is rich in secreted ASAH1, promotes 50% more cell growth than SJGBM2 medium containing a lower level of secreted ASAH1) [Doan 2017]; U-87MG cell [Doan 2017]
Post-translational modification in Homo sapiens: glycoprotein (recombinant AC from CHO cells contains mostly high mannose-type oligosaccharides, beta-subunit is glycosylated) [He 2003]; proteolytic modification (AC is first synthesized as 55 kDa precursor protein that is proteolytically processed) [He 2003]; glycoprotein [Duan 2007b, Mao 2008, Park 2010]; glycoprotein (deglycosylation does not affect the activity) [Ohlsson 2007]; proteolytic modification (a highly purified, recombinant human acid ceramidase precursor undergoes self-cleavage into alpha and beta subunits. The following mechanism for acid ceramidase self-cleavage and activation is proposed: Asp162 likely forms a hydrogen bond with Cys143, initiating a conformational change that allows Arg159 to act as a proton acceptor. This, in turn, facilitates an intermediate thioether bond between Cys143 and Ile142, the site of acid ceramidase cleavage. Hydrolysis of this bond is catalyzed by water) [Shtraizent 2008]; glycoprotein (acid ceramidase has six potential N-glycosylation sites) [Canals 2011]; glycoprotein (the enzyme contains N-glycan and O-glycan) [Ito 2014]; glycoprotein (N-glycosylated) [Alves 2013]; proteolytic modification the enzyme performs autocatalysis. In the proenzyme, the catalytic center is buried and protected from solvent. Autocleavage triggers a conformational change exposing a hydrophobic channel leading to the active site. Substrate modeling suggests distinct catalytic mechanisms for substrate hydrolysis versus autocleavage [Gebai 2018]
Variants in Homo sapiens: C362A (site-directed mutagenesis, inactive enzyme) [Galadari 2006]; D352A (site-directed mutagenesis, inactive enzyme) [Galadari 2006]; S258A (site-directed mutagenesis, the mutant shows highly reduced activity compared to the wild-type enzyme) [Galadari 2006]; S354A (site-directed mutagenesis, inactive enzyme) [Galadari 2006]; S374A (site-directed mutagenesis, the mutant shows reduced activity compared to the wild-type enzyme) [Galadari 2006]; S396A (site-directed mutagenesis, the mutant shows slightly reduced activity compared to the wild-type enzyme) [Galadari 2006]; S595A (site-directed mutagenesis, the mutant shows reduced activity compared to the wild-type enzyme) [Galadari 2006]; S729A (site-directed mutagenesis, the mutant shows reduced activity compared to the wild-type enzyme) [Galadari 2006]; high ectopic expression of haCER2 causes fragmentation of the Golgi complex and growth arrest in HeLa cells due to sphingosine accumulation, low ectopic expression increases sphingosine 1-phosphate level without sphingosine accumulation, promoting cell proliferation in serum-free medium, this proliferative effect is suppressed by dimethylsphingosine, an inhibitor of the S1P formation, or by RNAi -mediated inhibition of S1P1, a G-protein-coupled receptor for S1P, the RNAi-mediated down-regulation of haCER2 enhances the serum deprivation-induced growth arrest and apoptosis of HeLa cells, which is inhibited by addition of exogenous S1P, serum deprivation up-regulates both haCER2 mRNA and activity in recombinant HeLa cells, haCER2mRNA is also up-regulated in some tumors, overview [Xu 2006]; no accumulation of diacylglycerol occurs due to overexpression of the recombinant enzyme in myoblasts, but the recombinant enzyme prevents the inhibition of insulin signaling by palmitate in C1c12 myotubes, overview [Chavez 2005]; blocking of acid ceramidase but not sphingosine kinase activity in alveolar macrophages leads to decreased ERK and Akt activity and induction of cell death, sphingosine and L-threo-dihydrosphingosine reverse the antisurvival effects of acid ceramidase inhibition in alveolar macrophages [Monick 2004]; a germ line single nucleotide polymorphism creates a splice site resulting in alternatively-spliced KLF6 isoforms, termed KLF6 SV1, SV2 and SV3. The splice variants show that SV1 has a counteracting effect on the wild-type KLF6 tumor suppressor activity, thus permitting tumor progression [Liu 2009]; knockdown of ACER1, ACER2, and ACEr3 in K562 cells by siRNA and lentiviral shRNA transduction. Transduction with lentiviral particles expressing an ACER3-specific shRNA decreases ACER3 mRNA but increased ACER2 mRNA in K562 cells, and transduction with lentiviral particles expressing ACER2-specific shRNA decreases ACER2 mRNA but increased ACER1 mRNA and vice versa. Thus knocking down the expression of one alkaline ceramidase up-regulates another [Xu 2010]
Variants in Homo sapiens: overexpression of ACER2 augments the 4-N-(4-hydroxyphenyl)retinamide-induced generation of dihydrosphingosine, as well as 4-N-(4-hydroxyphenyl)retinamide cytotoxicity and death in tumor cells, whereas knocking down ACER2 had the opposite effects. ACER2 overexpression or GT11, a dihydrosphingosine desaturase inhibitor, treatment alone caused little or no decrease in cell viability, whereas ACER2 overexpression along with GT11 treatment markedly decreased cell viability [Mao 2010]; ACER2 mutant, ACER2DELTAN36, lacking the N-terminal tail, the first 36 amino acid residues, exhibits undetectable activity and is mislocalized to the endoplasmic reticulum. Overexpression of ACER2, ACER2DELTAN13, but not ACER2DELTAN36 increased the release of sphingosine 1-phosphate from cells, suggesting that its mislocalization does not affect the ability of ACER2 to regulate sphingosine 1-phosphate secretion. However, overexpression of ACER2 but not ACER2DELTAN13 or ACER2DELTAN36 inhibits the glycosylation of integrin beta1 subunit and Lamp1, suggesting that its mistargeting abolishes the ability of ACER2 to regulation protein glycosylation [Sun 2010]; generation of a tetracycline-inducible ASAH1 short hairpin RNA H295R human adrenocortical stable cell line [Lucki 2012a]; ATRA downregulates nCDase expression at the message level results in less protein and activity in SH-SY5Y neuroblastoma cells [Coant 2019]; S354A (site-directed mutagenesis, inactive mutant) [Sakamoto 2018]; overexpression and knockdown of acid ceramidase via lentiviral transduction in HEK-293T/17 cells [Tan 2019]; D331N naturally occuring disease mutation, the mutation is predicted to affect the folding or stability of the protein [Gebai 2018]; E138V naturally occuring disease mutation, the mutation is predicted to affect the folding or stability of the protein [Gebai 2018]; E180K naturally occuring disease mutation, the mutation is predicted to affect the folding or stability of the protein [Gebai 2018]; F136L naturally occuring disease mutation, F136 is located near the lipid tails of the modeled substrate and at the alpha-beta interface, the F136L mutation can destabilize the heterodimer and substrate interactions, affects the hydrophobic surface of the protein [Gebai 2018]; F328Q/F329Q/L330Q site-directed mutagenesis, hydrophobic patches mutated near the substrate binding channel, the mutant shows reduced ceramide hydrolysis compared with wild-type in the liposomal assay [Gebai 2018]
Variants in Homo sapiens: F87Q/V88Q/V93Q site-directed mutagenesis, mutation of a site further from the substrate-binding site, the mutant shows reduced ceramide hydrolysis compared with wild-type in the liposomal assay [Gebai 2018]; G168W naturally occuring disease mutation, the mutation is predicted to affect the folding or stability of the protein [Gebai 2018]; G235D naturally occuring disease mutation, the mutation is predicted to affect the folding or stability of the protein [Gebai 2018]; G235R naturally occuring disease mutation, the mutation is predicted to affect the folding or stability of the protein [Gebai 2018]; L182V naturally occuring disease mutation, the mutation is predicted to affect the folding or stability of the protein [Gebai 2018]; L80Q/V165Q/L167Q site-directed mutagenesis, hydrophobic patches mutated near the substrate binding channel, the mutant shows reduced ceramide hydrolysis compared with wild-type in the liposomal assay [Gebai 2018]; N320D naturally occuring disease mutation, active site residue mutation, disrupts the functional requirement for an asparagine side chain at this position [Gebai 2018]; N320D naturally occuring disease mutation, affects the activation of the proenzyme [Gebai 2018]; N320S naturally occuring disease mutation, active site residue mutation, disrupts the functional requirement for an asparagine side chain at this position [Gebai 2018]; N320S naturally occuring disease mutation, affects the activation of the proenzyme [Gebai 2018]; N320X naturally occuring disease mutation, active site residue mutation, inhibits autocleavage and/or substrate hydrolysis [Gebai 2018]; P362R naturally occuring disease mutation, the mutation is predicted to affect the folding or stability of the protein [Gebai 2018]; P362T naturally occuring disease mutation, the mutation is predicted to affect the folding or stability of the protein [Gebai 2018]; R226P naturally occuring disease mutation, the mutation is predicted to affect the folding or stability of the protein [Gebai 2018]; R254G naturally occuring disease mutation, the mutation is predicted to affect the folding or stability of the protein [Gebai 2018]; R333G naturally occuring disease mutation, active site residue mutation, that hinders the R333 function, affects the activation of the proenzyme [Gebai 2018]; R333H naturally occuring disease mutation, active site residue mutation, that hinders the R333 function, affects the activation of the proenzyme [Gebai 2018]; R333X naturally occuring disease mutation, active site residue mutation, inhibits autocleavage and/or substrate hydrolysis [Gebai 2018]
Variants in Homo sapiens: T179I naturally occuring disease mutation, the mutation is predicted to affect the folding or stability of the protein [Gebai 2018]; T222K naturally occuring disease mutation, the mutation is predicted to affect the folding or stability of the protein [Gebai 2018]; T42A naturally occuring disease mutation, the mutation is predicted to affect the folding or stability of the protein [Gebai 2018]; T42M naturally occuring disease mutation, the mutation is predicted to affect the folding or stability of the protein [Gebai 2018]; V97D naturally occuring disease mutation, the mutation inhibit the interaction of aCDase with negatively charged liposomes [Gebai 2018]; V97E naturally occuring disease mutation, the mutation is predicted to affect the folding or stability of the protein [Gebai 2018]; V97G naturally occuring disease mutation, the mutation likely destabilizes helix-alpha2 in the alpha-subunit in which it resides [Gebai 2018]; W169Q/I171Q/W176Q site-directed mutagenesis, mutation of the L4-6 loop in the beta-subunit, the mutant shows reduced ceramide hydrolysis compared with wild-type in the liposomal assay [Gebai 2018]; W169R naturally occuring disease mutation, the mutation affects the hydrophobic surface of the protein [Gebai 2018]; Y36C naturally occuring disease mutation, the mutation is predicted to affect the folding or stability of the protein [Gebai 2018]; D19G (site-directed mutagenesis, partial loss of catalytic activity) [Vasiliauskaite-Brooks 2018]; E22G (site-directed mutagenesis, high loss of catalytic activity) [Vasiliauskaite-Brooks 2018]; E33G (naturally occuring inactive mutant, the mutation results in the destabilization of the calcium binding site) [Vasiliauskaite-Brooks 2018]; N24G (site-directed mutagenesis, high loss of catalytic activity) [Vasiliauskaite-Brooks 2018]; ASAH1 silencing by siRNA. An increase in expression in the cell cycle inhibitor p27 is observed upon MITF inhibition by siRNA, but does not occur in these cells when they are transduced with ASAH1 [Leclerc 2019]
Subunits in Homo sapiens: dimer (alpha,beta, 1 * 13000 + 1 * 40000, SDS-PAGE, treatment with beta-mercaptoethanol) [Bernardo 1995]; dimer (alpha,beta, 1 * 13000 + 1 * 40000, SDS-PAGE, deglycosylation reduces beta unit weight to 28000 Da) [Linke 1999]; x * 13000 + x * 40000, alpha- and beta-subunit, recombinant AC from CHO cells contains two distinct beta-subunits likely due to C-terminal processing, SDS-PAGE [He 2003]; x * 116000, SDS-PAGE [Ohlsson 2007]; heterodimer [Mao 2008]; dimer (the 53 kDa acid ceramidase pre-polypeptide undergoes autocatalytic processing into two subunits of 13 and 40 kDa, respectively) [Liu 2009]; the luminal ACER2 N-terminal tail, comprising 36 amino acid residues, is important for ACER2 activity, but the terminal 13 amino acid residues are not required for its activity [Sun 2010]; x * 116000, neutral ceramidase, SDS-PAGE [Canals 2011]; x * 31000, alkaline ceramidase, SDS-PAGE [Canals 2011]; x * 53000, acid ceramidase, SDS-PAGE [Canals 2011]; heterodimer (x * 40000 + 1 * 13000) [Park 2010]; x * 13000, SDS-PAGE [Beckham 2012]; heterodimer (1 * 14000 + 1 * 40000, SDS-PAGE) [Alves 2013]; monomer (1 * 50000-55000, enzyme precursor , SDS-PAGE) [Alves 2013]; the overall structure showed a catalytic domain (residues 99-626), a short linker (627-641), and an immunoglobulin (IG)-like domain (642-780). In comparison with the distantly homologous bacterial CDase (bCDase), in the human nCDase, a 30-residue subdomain insert replaces a 6-residue span of bCDase. This insertion seems to stabilize two alpha helixes of the active site. This subdomain conformation is aided by two internal disulfide bridges, formed by four cysteines that are conserved in eukaryotes [Coant 2019]; More hydrophobic surface of aCDase [Gebai 2018]; the crystal structures of the two receptor subtypes, ADIPOR1 and ADIPOR2, show a similar overall seven-transmembranedomain architecture with large unoccupied cavities and a zinc binding site within the seven transmembrane domain [Vasiliauskaite-Brooks 2017]

References:
[Levade 1995] Levade, T.; Tempesta, M.C.; Moser, H.W.; Fensom, A.H.; Harzer, K.; Moser, A.B.; Salvayre, R. Sulfatide and sphingomyelin loading of living cells as tools for the study of ceramide turnover by lysosomal ceramidase - implications for the diagnosis of Farber disease (1995), Biochem. Mol. Med., 54, 117-125.
[Bernardo 1995] Bernardo, K.; Hurwitz, R.; Zenk, T.; Desnick, R.J.; Ferlinz, K.; Schuchman, E.H.; Sandhoff, K. Purification, characterization, and biosynthesis of human acid ceramidase (1995), J. Biol. Chem., 270, 11098-11102.
[Linke 1999] Linke, T.; Lansmann, S.; Sandhoff, K. Purification of acid ceramidase from human pacenta (1999), Methods Enzymol., 311, 201-207.
[Romiti 2000] Romiti, E.; Vasta, V.; Meacci, E.; Farnararo, M.; Linke, T.; Ferlinz, K.; Sandhoff, K.; Bruni, P. Characterization of sphingomyelinase activity released by thrombin-stimulated platelets (2000), Mol. Cell. Biochem., 205, 75-81.
[He 2003] He, X.; Okino, N.; Dhami, R.; Dagan, A.; Gatt, S.; Schulze, H.; Sandhoff, K.; Schuchman, E.H. Purification and characterization of recombinant, human acid ceramidase. Catalytic reactions and interactions with acid sphingomyelinase (2003), J. Biol. Chem., 278, 32978-32986.
[Hwang 2005] Hwang, Y.H.; Tani, M.; Nakagawa, T.; Okino, N.; Ito, M. Subcellular localization of human neutral ceramidase expressed in HEK293 cells (2005), Biochem. Biophys. Res. Commun., 331, 37-42.
[Galadari 2006] Galadari, S.; Wu, B.X.; Mao, C.; Roddy, P.; El Bawab, S.; Hannun, Y.A. Identification of a novel amidase motif in neutral ceramidase (2006), Biochem. J., 393, 687-695.
[Xu 2006] Xu, R.; Jin, J.; Hu, W.; Sun, W.; Bielawski, J.; Szulc, Z.; Taha, T.; Obeid, L.M.; Mao, C. Golgi alkaline ceramidase regulates cell proliferation and survival by controlling levels of sphingosine and S1P (2006), FASEB J., 20, 1813-1825.
[Elojeimy 2006] Elojeimy, S.; Holman, D.H.; Liu, X.; El-Zawahry, A.; Villani, M.; Cheng, J.C.; Mahdy, A.; Zeidan, Y.; Bielwaska, A.; Hannun, Y.A.; Norris, J.S. New insights on the use of desipramine as an inhibitor for acid ceramidase (2006), FEBS Lett., 580, 4751-4756.
[Chavez 2005] Chavez, J.A.; Holland, W.L.; Baer, J.; Sandhoff, K.; Summers, S.A. Acid ceramidase overexpression prevents the inhibitory effects of saturated fatty acids on insulin signaling (2005), J. Biol. Chem., 280, 20148-20153.
[Monick 2004] Monick, M.M.; Mallampalli, R.K.; Bradford, M.; McCoy, D.; Gross, T.J.; Flaherty, D.M.; Powers, L.S.; Cameron, K.; Kelly, S.; Merrill, A.H.; Hunninghake, G.W. Cooperative prosurvival activity by ERK and Akt in human alveolar macrophages is dependent on high levels of acid ceramidase activity (2004), J. Immunol., 173, 123-135.
[Houben 2006] Houben, E.; Holleran, W.M.; Yaginuma, T.; Mao, C.; Obeid, L.M.; Rogiers, V.; Takagi, Y.; Elias, P.M.; Uchida, Y. Differentiation-associated expression of ceramidase isoforms in cultured keratinocytes and epidermis (2006), J. Lipid Res., 47, 1063-1070.
[Duan 2007b] Duan, R. Sphingomyelinase and ceramidase in the intestinal tract (2007), Eur. J. Lipid Sci. Technol., 109, 987-993.
[Park 2006] Park, J.; Schuchman, E.H. Acid ceramidase and human disease (2006), Biochim. Biophys. Acta, 1758, 2133-2138.
[Ohlsson 2007] Ohlsson, L.; Palmberg, C.; Duan, R.D.; Olsson, M.; Bergman, T.; Nilsson, A. Purification and characterization of human intestinal neutral ceramidase (2007), Biochimie, 89, 950-960.
[Saad 2007] Saad, A.F.; Meacham, W.D.; Bai, A.; Anelli, V.; Elojeimy, S.; Mahdy, A.E.; Turner, L.S.; Cheng, J.; Bielawska, A.; Bielawski, J.; Keane, T.E.; Obeid, L.M.; Hannun, Y.A.; Norris, J.S.; Liu, X. The functional effects of acid ceramidase overexpression in prostate cancer progression and resistance to chemotherapy (2007), Cancer Biol. Ther., 6, 1455-1460.
[Shtraizent 2008] Shtraizent, N.; Eliyahu, E.; Park, J.H.; He, X.; Shalgi, R.; Schuchman, E.H. Autoproteolytic cleavage and activation of human acid ceramidase (2008), J. Biol. Chem., 283, 11253-11259.
[Sun 2008] Sun, W.; Xu, R.; Hu, W.; Jin, J.; Crellin, H.A.; Bielawski, J.; Szulc, Z.M.; Thiers, B.H.; Obeid, L.M.; Mao, C. Upregulation of the human alkaline ceramidase 1 and acid ceramidase mediates calcium-induced differentiation of epidermal keratinocytes (2008), J. Invest. Dermatol., 128, 389-397.
[Mao 2008] Mao, C.; Obeid, L.M. Ceramidases: regulators of cellular responses mediated by ceramide, sphingosine, and sphingosine-1-phosphate (2008), Biochim. Biophys. Acta, 1781, 424-434.
[Lucki 2009] Lucki, N.; Sewer, M.B. The cAMP-responsive element binding protein (CREB) regulates the expression of acid ceramidase (ASAH1) in H295R human adrenocortical cells (2009), Biochim. Biophys. Acta, 1791, 706-713.
[Sun 2009] Sun, W.; Hu, W.; Xu, R.; Jin, J.; Szulc, Z.M.; Zhang, G.; Galadari, S.H.; Obeid, L.M.; Mao, C. Alkaline ceramidase 2 regulates beta1 integrin maturation and cell adhesion (2009), FASEB J., 23, 656-666.
[Mahdy 2009] Mahdy, A.E.; Cheng, J.C.; Li, J.; Elojeimy, S.; Meacham, W.D.; Turner, L.S.; Bai, A.; Gault, C.R.; McPherson, A.S.; Garcia, N.; Beckham, T.H.; Saad, A.; Bielawska, A.; Bielawski, J.; Hannun, Y.A.; Keane, T.E.; Taha, M.I.; Hammouda, H.M.; Norris, J.S.; Liu, X. Acid ceramidase upregulation in prostate cancer cells confers resistance to radiation: AC inhibition, a potential radiosensitizer (2009), Mol. Ther., 17, 430-438.
[Claus 2009] Claus, R.A.; Dorer, M.J.; Bunck, A.C.; Deigner, H.P. Inhibition of sphingomyelin hydrolysis: targeting the lipid mediator ceramide as a key regulator of cellular fate (2009), Curr. Med. Chem., 16, 1978-2000.
[Liu 2009] Liu, X.; Cheng, J.C.; Turner, L.S.; Elojeimy, S.; Beckham, T.H.; Bielawska, A.; Keane, T.E.; Hannun, Y.A.; Norris, J.S. Acid ceramidase upregulation in prostate cancer: role in tumor development and implications for therapy (2009), Expert Opin. Ther. Targets, 13, 1449-1458.
[Eliyahu 2010] Eliyahu, E.; Shtraizent, N.; Martinuzzi, K.; Barritt, J.; He, X.; Wei, H.; Chaubal, S.; Copperman, A.B.; Schuchman, E.H. Acid ceramidase improves the quality of oocytes and embryos and the outcome of in vitro fertilization (2010), FASEB J., 24, 1229-1238.
[Xu 2010] Xu, R.; Sun, W.; Jin, J.; Obeid, L.M.; Mao, C. Role of alkaline ceramidases in the generation of sphingosine and its phosphate in erythrocytes (2010), FASEB J., 24, 2507-2515.
[Mao 2010] Mao, Z.; Sun, W.; Xu, R.; Novgorodov, S.; Szulc, Z.M.; Bielawski, J.; Obeid, L.M.; Mao, C. Alkaline ceramidase 2 (ACER2) and its product dihydrosphingosine mediate the cytotoxicity of 4-HPR in tumor cells (2010), J. Biol. Chem., 285, 29087-29090.
[Sun 2010] Sun, W.; Jin, J.; Xu, R.; Hu, W.; Szulc, Z.M.; Bielawski, J.; Obeid, L.M.; Mao, C. Substrate specificity, membrane topology, and activity regulation of human alkaline ceramidase 2 (ACER2) (2010), J. Biol. Chem., 285, 8995-9007.
[O’Neill 2011] O’Neill, S.M.; Houck, K.L.; Yun, J.K.; Fox, T.E.; Kester, M. AP-1 binding transcriptionally regulates human neutral ceramidase (2011), Arch. Biochem. Biophys., 511, 31-39.
[Canals 2011] Canals, D.; Perry, D.M.; Jenkins, R.W.; Hannun, Y.A. Drug targeting of sphingolipid metabolism: sphingomyelinases and ceramidases (2011), Br. J. Pharmacol., 163, 694-712.
[Park 2010] Park, J.; Yoon, S. Ceramide, a crucial functional lipid, and its metabolic regulation by acid ceramidase (2010), Food Sci. Biotechnol., 19, 859-864.
[Beckham 2012] Beckham, T.H.; Lu, P.; Cheng, J.C.; Zhao, D.; Turner, L.S.; Zhang, X.; Hoffman, S.; Armeson, K.E.; Liu, A.; Marrison, T.; Hannun, Y.A.; Liu, X. Acid ceramidase-mediated production of sphingosine 1-phosphate promotes prostate cancer invasion through upregulation of cathepsin B (2012), Int. J. Cancer, 131, 2034-2043.
[Jenkins 2011] Jenkins, R.W.; Clarke, C.J.; Canals, D.; Snider, A.J.; Gault, C.R.; Heffernan-Stroud, L.; Wu, B.X.; Simbari, F.; Roddy, P.; Kitatani, K.; Obeid, L.M.; Hannun, Y.A. Regulation of CC ligand 5/RANTES by acid sphingomyelinase and acid ceramidase (2011), J. Biol. Chem., 286, 13292-13303.
[Draper 2011] Draper, J.M.; Xia, Z.; Smith, R.A.; Zhuang, Y.; Wang, W.; Smith, C.D. Discovery and evaluation of inhibitors of human ceramidase (2011), Mol. Cancer Ther., 10, 2052-2061.
[Lucki 2012a] Lucki, N.C.; Bandyopadhyay, S.; Wang, E.; Merrill, A.H.; Sewer, M.B. Acid ceramidase (ASAH1) is a global regulator of steroidogenic capacity and adrenocortical gene expression (2012), Mol. Endocrinol., 26, 228-243.
[Pizzirani 2015] Pizzirani, D.; Bach, A.; Realini, N.; Armirotti, A.; Mengatto, L.; Bauer, I.; Girotto, S.; Pagliuca, C.; De Vivo, M.; Summa, M.; Ribeiro, A.; Piomelli, D. Benzoxazolone carboxamides: potent and systemically active inhibitors of intracellular acid ceramidase (2015), Angew. Chem. Int. Ed. Engl., 54, 485-489.
[Morad 2013] Morad, S.; Levin, J.; Tan, S.; Fox, T.; Feith, D.; Cabot, M. Novel off-target effect of tamoxifen - inhibition of acid ceramidase activity in cancer cells (2013), Biochim. Biophys. Acta, 1831, 1657-1664.
[Ito 2014] Ito, M.; Okino, N.; Tani, M. New insight into the structure, reaction mechanism, and biological functions of neutral ceramidase (2014), Biochim. Biophys. Acta, 1841, 682-691.
[Bhabak 2012a] Bhabak, K.; Proksch, D.; Redmer, S.; Arenz, C. Novel fluorescent ceramide derivatives for probing ceramidase substrate specificity (2012), Bioorg. Med. Chem., 20, 6154-6161.
[Bhabak 2012b] Bhabak, K.; Arenz, C. Novel amide- and sulfonamide-based aromatic ethanolamines: Effects of various substituents on the inhibition of acid and neutral ceramidases (2012), Bioorg. Med. Chem., 20, 6162-6170.
[Bhabak 2013a] Bhabak, K.P.; Kleuser, B.; Huwiler, A.; Arenz, C. Effective inhibition of acid and neutral ceramidases by novel B-13 and LCL-464 analogues (2013), Bioorg. Med. Chem., 21, 874-882.
[Bhabak 2013b] Bhabak, K.P.; Hauser, A.; Redmer, S.; Banhart, S.; Heuer, D.; Arenz, C. Development of a novel FRET probe for the real-time determination of ceramidase activity (2013), ChemBioChem, 14, 1049-1052.
[Cheng 2013] Cheng, J.; Bai, A.; Beckham, T.; Tucker Marrison, S.; Yount, C.; Young, K.; Lu, P.; Bartlett, A.; Wu, B.; Keane, B.; Armeson, K.; Marshall, D.; Keane, T.; Smith, M.; Ellen Jones, E.; Drake Jr., R.; Bielawska, A.; Norris, J.; Liu, X. Radiation-induced acid ceramidase confers prostate cancer resistance and tumor relapse (2013), J. Clin. Invest., 123, 4344-4358.
[Camacho 2013] Camacho, L.; Meca-Cortes, O.; Abad, J.L.; Garcia, S.; Rubio, N.; Diaz, A.; Celia-Terrassa, T.; Cingolani, F.; Bermudo, R.; Fernandez, P.L.; Blanco, J.; Delgado, A.; Casas, J.; Fabrias, G.; Thomson, T.M. Acid ceramidase as a therapeutic target in metastatic prostate cancer (2013), J. Lipid Res., 54, 1207-1220.
[Lucki 2012b] Lucki, N.C.; Li, D.; Bandyopadhyay, S.; Wang, E.; Merrill, A.H.; Sewer, M.B. Acid ceramidase (ASAH1) represses steroidogenic factor 1-dependent gene transcription in H295R human adrenocortical cells by binding to the receptor (2012), Mol. Cell. Biol., 32, 4419-4431.
[Alves 2013] Alves, M.; Trionnaire, E.; Ribeiro, I.; Carpentier, S.; Harzer, K.; Levade, T.; Ribeiro, M. Molecular basis of acid ceramidase deficiency in a neonatal form of Farber disease: identification of the first large deletion in ASAH1 gene (2013), Mol. Genet. Metab., 109, 276-281.
[Beckham 2013] Beckham, T.H.; Cheng, J.C.; Lu, P.; Marrison, S.T.; Norris, J.S.; Liu, X. Acid ceramidase promotes nuclear export of PTEN through sphingosine 1-phosphate mediated Akt signaling (2013), PLoS ONE, 8, e76593.
[Realini 2013] Realini, N.; Solorzano, C.; Pagliuca, C.; Pizzirani, D.; Armirotti, A.; Luciani, R.; Costi, M.P.; Bandiera, T.; Piomelli, D. Discovery of highly potent acid ceramidase inhibitors with in vitro tumor chemosensitizing activity (2013), Sci. Rep., 3, 1035.
[Coant 2019] Coant, N.; Hannun, Y.A. Neutral ceramidase advances in mechanisms, cell regulation, and roles in cancer (2019), Adv. Biol. Regul., 71, 141-146 .
[Azuma 2018] Azuma, M.M.; Balani, P.; Boisvert, H.; Gil, M.; Egashira, K.; Yamaguchi, T.; Hasturk, H.; Duncan, M.; Kawai, T.; Movila, A. Endogenous acid ceramidase protects epithelial cells from Porphyromonas gingivalis-induced inflammation in vitro (2018), Biochem. Biophys. Res. Commun., 495, 2383-2389 .
[Bai 2018] Bai, A.; Bielawska, A.; Rahmaniyan, M.; Kraveka, J.M.; Bielawski, J.; Hannun, Y.A. Dose dependent actions of LCL521 on acid ceramidase and key sphingolipid metabolites (2018), Bioorg. Med. Chem., 26, 6067-6075 .
[Baduva 2019] Baduva, K.; Buechter, L.; Kreyenkamp, K.; Westphal, L.; Wilker, B.; Kohnen, M.; Schuchman, E.H.; Edwards, M.J.; Becker, K.A.; Gulbins, E.; Carpinteiro, A. Signalling effects induced by acid ceramidase in human epithelial or leukemic cell lines (2019), Cell. Physiol. Biochem., 52, 1092-1102 .
[Ferraz 2016] Ferraz, M.J.; Marques, A.R.; Appelman, M.D.; Verhoek, M.; Strijland, A.; Mirzaian, M.; Scheij, S.; Ouairy, C.M.; Lahav, D.; Wisse, P.; Overkleeft, H.S.; Boot, R.G.; Aerts, J.M. Lysosomal glycosphingolipid catabolism by acid ceramidase formation of glycosphingoid bases during deficiency of glycosidases (2016), FEBS Lett., 590, 716-725 .
[Ordonez 2019] Ordonez, Y.F.; Abad, J.L.; Aseeri, M.; Casas, J.; Garcia, V.; Casasampere, M.; Schuchman, E.H.; Levade, T.; Delgado, A.; Triola, G.; Fabrias, G. Activity-based imaging of acid ceramidase in living cells (2019), J. Am. Chem. Soc., 141, 7736-7742 .
[Sakamoto 2018] Sakamoto, W.; Coant, N.; Canals, D.; Obeid, L.M.; Hannun, Y.A. Functions of neutral ceramidase in the Golgi apparatus (2018), J. Lipid Res., 59, 2116-2125 .
[Tan 2019] Tan, S.F.; Dunton, W.; Liu, X.; Fox, T.E.; Morad, S.A.F.; Desai, D.; Doi, K.; Conaway, M.R.; Amin, S.; Claxton, D.F.; Wang, H.G.; Kester, M.; Cabot, M.C.; Feith, D.J.; Loughran, T.P. Acid ceramidase promotes drug resistance in acute myeloid leukemia through NF-kappaB-dependent P-glycoprotein upregulation (2019), J. Lipid Res., 60, 1078-1086 .
[Gebai 2018] Gebai, A.; Gorelik, A.; Li, Z.; Illes, K.; Nagar, B. Structural basis for the activation of acid ceramidase (2018), Nat. Commun., 9, 1621 .
[Vasiliauskaite-Brooks 2018] Vasiliauskaite-Brooks, I.; Healey, R.D.; Rochaix, P.; Saint-Paul, J.; Sounier, R.; Grison, C.; Waltrich-Augusto, T.; Fortier, M.; Hoh, F.; Saied, E.M.; Arenz, C.; Basu, S.; Leyrat, C.; Granier, S. Structure of a human intramembrane ceramidase explains enzymatic dysfunction found in leukodystrophy (2018), Nat. Commun., 9, 5437 .
[Vasiliauskaite-Brooks 2017] Vasiliauskaite-Brooks, I.; Sounier, R.; Rochaix, P.; Bellot, G.; Fortier, M.; Hoh, F.; De Colibus, L.; Bechara, C.; Saied, E.M.; Arenz, C.; Leyrat, C.; Granier, S. Structural insights into adiponectin receptors suggest ceramidase activity (2017), Nature, 544, 120-123 .
[Leclerc 2019] Leclerc, J.; Garandeau, D.; Pandiani, C.; Gaudel, C.; Bille, K.; Nottet, N.; Garcia, V.; Colosetti, P.; Pagnotta, S.; Bahadoran, P.; Tondeur, G.; Mograbi, B.; Dalle, S.; Caramel, J.; Levade, T.; Ballotti, R.; Andrieu-Abadie, N.; Bertolotto, C. Lysosomal acid ceramidase ASAH1 controls the transition between invasive and proliferative phenotype in melanoma cells (2019), Oncogene, 38, 1282-1295 .
[Doan 2017] Doan, N.B.; Nguyen, H.S.; Al-Gizawiy, M.M.; Mueller, W.M.; Sabbadini, R.A.; Rand, S.D.; Connelly, J.M.; Chitambar, C.R.; Schmainda, K.M.; Mirza, S.P. Acid ceramidase confers radioresistance to glioblastoma cells (2017), Oncol. Rep., 38, 1932-1940 .